Relations of Homo sapiens glycolithocholate in HumanCyc, through Pathway Commons
Pathway Commons derived these pairs by rule from the database's reactions. Any PMIDs belong to those reactions, and may not test the pair.

glycolithocholate is used to produce adenosine 3',5'-bismonophosphate(4-); sulfoglycolithocholate(2-).
glycolithocholate reacts with 3'-phosphonato-5'-adenylyl sulfate(4-).